MNXR163418: ent-sandaracopimaradien-3beta-ol,[reduced NADPH---hemoprotein reductase]:oxygen oxidoreductase (oryzalexin D forming)

Reaction: ent-sandaracopimaradien-3beta-ol + [Reduced NADPH---hemoprotein reductase] + O2 = oryzalexin D + [Oxidized NADPH---hemoprotein reductase] + H2O
Not balanced or not checked.
EC numbers: 1.14.14.123 (oryzalexin D synthase)

The same reaction in each source database:
- KEGG R11658 (ent-sandaracopimaradien-3beta-ol,[reduced NADPH---hemoprotein reductase]:oxygen oxidoreductase (oryzalexin D forming)): ent-Sandaracopimaradien-3beta-ol + [Reduced NADPH---hemoprotein reductase] + Oxygen <=> Oryzalexin D + [Oxidized NADPH---hemoprotein reductase] + H2O
